COCH (Homo sapiens): relations recorded in Comparative Toxicogenomics Database
Gene-to-gene relations here were derived automatically, often by joining two papers through a shared chemical. They need not mean that one gene acts on the other.

COCH has its expression controlled by NOG [PMID 27188386].
COCH is affected by 2,2',5,5'-tetrachlorobiphenyl [PMID 36804509]; CGP 52608 [PMID 28238834]; Copper [PMID 20971185]; N(alpha)-methyl-L-tryptophan [PMID 31054353]; N-Nitrosopyrrolidine [PMID 32234424]; Rosiglitazone [PMID 25596134]; Zinc deficiency [PMID 18356318]; acrylamide [PMID 32763439]; adefovir pivoxil [PMID 25596134]; aflatoxin B1 [PMID 32234424]; all-trans-retinoic acid [PMID 33167477]; aristolochic acid A [PMID 33212167]; belinostat [PMID 27188386]; benzo[a]pyrene [PMID 27901495, 32234424]; benzo[a]pyrene diol epoxide I [PMID 20018196]; bisphenol A [PMID 21786754, 30903817]; cadmium dichloride [PMID 25596134]; carbamazepine [PMID 25979313]; chloroacetaldehyde [PMID 25596134]; cidofovir anhydrous [PMID 25596134]; cisplatin [PMID 25596134, 27392435, 27594783]; cobalt dichloride [PMID 19376846]; copper(II) oxide [PMID 22077320]; copper(II) sulfate [PMID 19549813]; coumestrol [PMID 19167446].
COCH is affected by cyclosporin A [PMID 25562108, 27989131]; dicrotophos [PMID 28302478]; dioxygen [PMID 24236059, 25596134]; dorsomorphin [PMID 27188386]; gallic acid [PMID 34408198]; ibuprofen [PMID 25596134]; isotretinoin [PMID 20436886]; lead(0) [PMID 31636367]; methylmercury chloride [PMID 20864626, 28001369]; nickel atom [PMID 24768652]; nickel sulfate [PMID 22714537]; ochratoxin A [PMID 29098329]; paracetamol [PMID 22230336]; phenylmercury acetate [PMID 27188386]; sodium arsenite [PMID 28589171]; sunitinib [PMID 31533062]; trichostatin A [PMID 24935251, 26272509, 27188386]; valproic acid [PMID 23179753, 25979313]; vorinostat [PMID 27188386].
COCH is in a complex with RORA.